Class: enzyme

Ligands:
- GSK-J1 (inhibitor, inhibition; pIC50 7.3; human; PMID 25279926)
- GSK-J4 (inhibitor, inhibition; pIC50 5.2; human; PMID 25279926)
- KDM5 inhibitor N71 (inhibitor, inhibition; pIC50 4.2; human; PMID 30392349)

Target: lysine demethylase 6A
Family: Histone demethylases
Genes: human KDM6A; mouse Kdm6a; rat Uty